# Bisphenol B
KEGG compound C14225
Also called: 4,4'-Dihydroxy-2,2-diphenylbutane; 2,2-Bis(4-hydroxyphenyl)butane

[Properties]
- Formula: C16H18O2
- Exact mass: 242.1307
- Mol weight: 242.31

[Cross-references]
- CAS: 77-40-7
- PubChem: 7847035
- ChEBI: 34581
- PDB-CCD: H3W[PDBj]
- NIKKAJI: J4.202A
